MNXR170530: hydroperoxy icosatetraenoate isomerase

Reaction: a hydroxy-epoxy-eicosatetraenoate (MNXM1094518) = a hydroperoxyeicosatetraenoate (MNXM1107458)
Not balanced or not checked.
Compounds:
- a hydroxy-epoxy-eicosatetraenoate (MNXM1094518; chebi:137328)
- a hydroperoxyeicosatetraenoate (MNXM1107458; chebi:59720)
EC numbers: 5.4.4.7 (hydroperoxy icosatetraenoate isomerase)

The same reaction in each source database:
- Rhea 55560: a hydroperoxyeicosatetraenoate = a hydroxy-epoxy-eicosatetraenoate
